Compound: Reduced flavin
KEGG compound C19790

Properties
Formula: C12H11N4O2R

Reactions
Reduced flavin + NAD+ <=> Flavin + NADH + H+ (R09662, EC 1.5.1.36)

Comment
Generic compound in reaction hierarchy

Cross-references
PubChem: 135626257
